# Cytochrome c oxidase copper chaperone (gene COX17, UniProt Q14061, HMDBP08243, locus 3q13.33)

Organism: Homo sapiens
Location: Mitochondrion intermembrane space
General function: Involved in copper ion binding
Specific function: Copper chaperone for cytochrome c oxidase (COX). Binds two copper ions and deliver them to the Cu(A) site of COX
Domains: COX17 (PF05051)

## Associated metabolites
Copper

## Gene Ontology
Component: mitochondrial intermembrane space; organelle envelope lumen; membrane-enclosed lumen
Function: copper ion binding; copper chaperone activity; ion binding; transition metal ion binding; binding; metal ion binding; cation binding
Process: copper ion transport; transition metal ion transport; metal ion transport; cation transport; ion transport; transport; establishment of localization

## References
PMID 14702039, PMID 15489334, PMID 9050918, PMID 10982038, PMID 18093982